RPS26A (SGD:S000003157)
GO-CAM causal activity model. Organism: Saccharomyces cerevisiae S288C.

Annotated activities:
- RPS26A acts in ribosomal subunit export from nucleus [genetic interaction: PMID 16246728]
- RPS26A acts in ribosome assembly [mutant phenotype: PMID 27303706]
- RPS26A acts in cytoplasmic translation [author statement without traceable support: PMID 9559554]
- RPS26A has structural constituent of ribosome [author statement without traceable support: PMID 9559554]
- RPS26A has zinc ion binding [automatically integrated combinatorial: PMID 30358795]
Other statements:
- RPS26A (part of cytosolic small ribosomal subunit) [author statement without traceable support: PMID 9559554]